# NR3C1 (nuclear receptor subfamily 3 group C member 1)

Organism: Homo sapiens
Source: PhosphoSitePlus regulatory sites

Modified sites with a known effect (18):
- Y30 phosphorylation: RGDVMDFyKTLRGGA | domain GCR | function: molecular association, regulation; intracellular localization; protein conformation | protein binding: DNAJC7 (disrupted) | note: phosphorylation of this site blocks an interaction of N-terminal (NTS) domain of GR with its C-terminal domain (LBD) | PMID 30718983
- S134 phosphorylation: ANLNRSTsVPENPKS | domain GCR | function: molecular association, regulation; intracellular localization | process: transcription, induced; transcription, inhibited; transcription, altered | protein binding: PELP1 (induced); 14-3-3 zeta (induced) | other binding: DNA (disrupted) | note: recruitment of ligand-bound GR to the Brk promoter; inhibits interaction with IGFBP1 promoter; impairs dexamethasone-induced glucocorticoid receptor nuclear translocation | PMID 21930780; 24291004; 26825173
- S203 phosphorylation: DLEFSSGsPGKETNE | domain GCR | function: molecular association, regulation; intracellular localization; activity, inhibited; phosphorylation | process: transcription, induced; transcription, inhibited | protein binding: GRIP1 (induced) | note: inhibits phosphorylation at site S211 | PMID 17440046; 20047289; 24024586; 25847991
- S211 phosphorylation: PGKETNEsPWRSDLL | domain GCR | function: activity, induced; molecular association, regulation; protein stabilization; intracellular localization; protein conformation; activity, inhibited | process: cell cycle regulation; apoptosis, induced; transcription, induced; transcription, altered; transcription, inhibited | protein binding: GRIP1 (induced) | PMID 15817653; 17440046; 19841061; 20047289; 21829454; 24024586; 25847991; 28582465; 32585168; 33235235; 35409338; 36103837
- S226 phosphorylation: IDENCLLsPLAGEDD | domain GCR | function: molecular association, regulation; intracellular localization; activity, inhibited | process: transcription, induced; transcription, inhibited | protein binding: GRIP1 (induced) | PMID 12351702; 17440046; 20047289; 27013170; 28582465; 31974640
- K277 sumoylation: NVTLPQVkTEKEDFI | domain GCR | function: protein degradation | process: transcription, induced; transcription, inhibited | PMID 12144530; 12193561
- K293 sumoylation: LCTPGVIkQEKLGTV | domain GCR | function: protein degradation | process: transcription, induced; transcription, inhibited | PMID 12144530; 12193561; 26712006
- S404 phosphorylation: SMRPDVSsPPSSSST | function: protein degradation; molecular association, regulation; intracellular localization; protein conformation; activity, inhibited | process: apoptosis, inhibited; transcription, induced | protein binding: FBXW7 (induced); NFkB-p65 (disrupted); p300 (induced) | note: GR-alpha dimerization in promotes interaction with FBXW7; S404A mutant repressed many genes induced by WT, but overall induced more genes than WT. | PMID 18838540; 30250038
- K480 acetylation: CPACRYRkCLQAGMN | domain zf-C4 | function: molecular association, regulation | process: transcription, inhibited | other binding: DNA (disrupted) | PMID 19141540
- K492 acetylation: GMNLEARkTKKKIKG | function: molecular association, regulation | process: transcription, inhibited | other binding: DNA (disrupted) | PMID 19141540
- K494 acetylation: NLEARKTkKKIKGIQ | function: receptor desensitization, induced; molecular association, regulation | process: transcription, induced; transcription, inhibited | protein binding: NFkB-p65 (disrupted) | other binding: DNA (disrupted) | PMID 16380507; 19141540
- K495 acetylation: LEARKTKkKIKGIQQ | function: receptor desensitization, induced; molecular association, regulation | process: transcription, induced; transcription, inhibited | protein binding: NFkB-p65 (disrupted) | other binding: DNA (disrupted) | PMID 16380507; 19141540
- T524 phosphorylation: NKTIVPAtLPQLTPT | function: molecular association, regulation | protein binding: 14-3-3 zeta (induced) | PMID 33744286
- T556 phosphorylation: DSSVPDStWRIMTTL | domain Hormone_recep | function: molecular association, regulation | protein binding: 14-3-3 zeta (induced) | PMID 33744286
- T562 phosphorylation: STWRIMTtLNMLGGR | domain Hormone_recep | function: molecular association, regulation | protein binding: 14-3-3 zeta (induced) | PMID 33744286
- T594 phosphorylation: LHLDDQMtLLQYSWM | domain Hormone_recep | function: molecular association, regulation | protein binding: 14-3-3 zeta (induced) | PMID 33744286
- S617 phosphorylation: WRSYRQSsANLLCFA | domain Hormone_recep | function: molecular association, regulation | protein binding: 14-3-3 zeta (induced) | PMID 33744286
- T635 phosphorylation: IINEQRMtLPCMYDQ | domain Hormone_recep | function: molecular association, regulation | protein binding: 14-3-3 zeta (induced) | PMID 33744286

Protein type: DNA-binding; Mitochondrial; Nuclear receptor; Transcription factor
UniProt: P04150
